MNXR205660: reaction in the MetaNetX namespace

Reaction: UDP (MNXM1102128) + N-[(2R,3R,4R,5S,6R)-2-{[(1R,2R,3R,4R,5R,6S)-2-({[2,3-bis(acetyloxy)propoxy](hydroxy)phosphoryl}oxy)-3,4,5,6-tetrahydroxycyclohexyl]oxy}-4,5-dihydroxy-6-(hydroxymethyl)oxan-3-yl]ethanimidic acid (MNXM741480) = UDP-N-acetyl-alpha-D-glucosamine (MNXM1104529) + 1-phosphatidyl-1D-myo-inositol(1-) (MNXM1564054)
Not balanced or not checked.
Compounds:
- UDP (MNXM1102128; chebi:58223), C9H11N2O12P2, charge -3, SMILES O=C1C=CN([C@@H]2O[C@H](COP(=O)([O-])OP(=O)([O-])[O-])[C@@H](O)[C@H]2O)C(=O)N1
- N-[(2R,3R,4R,5S,6R)-2-{[(1R,2R,3R,4R,5R,6S)-2-({[2,3-bis(acetyloxy)propoxy](hydroxy)phosphoryl}oxy)-3,4,5,6-tetrahydroxycyclohexyl]oxy}-4,5-dihydroxy-6-(hydroxymethyl)oxan-3-yl]ethanimidic acid (MNXM741480; chebi:184369), C21H36NO18P, charge 0, SMILES CC(=O)N[C@H]1[C@@H](O[C@@H]2[C@@H](O)[C@H](O)[C@@H](O)[C@@H](O)[C@H]2OP(=O)(O)OCC(COC(C)=O)OC(C)=O)O[C@H](CO)[C@@H](O)[C@@H]1O
- UDP-N-acetyl-alpha-D-glucosamine (MNXM1104529; chebi:57705), C17H25N3O17P2, charge -2, SMILES CC(=O)N[C@H]1[C@@H](OP(=O)([O-])OP(=O)([O-])OC[C@H]2O[C@@H](N3C=CC(=O)NC3=O)[C@H](O)[C@@H]2O)O[C@H](CO)[C@@H](O)[C@@H]1O
- 1-phosphatidyl-1D-myo-inositol(1-) (MNXM1564054; vmhM:pail_hs), C11H16O13P*2, charge -1, SMILES [*]C(=O)OC[C@H](COP(=O)([O-])O[C@@H]1[C@H](O)[C@H](O)[C@@H](O)[C@H](O)[C@H]1O)OC([*])=O

The same reaction in each source database:
- VMH HMR_7185: 1-phosphatidyl-1D-myo-inositol(1-) + UDP-N-acetyl-alpha-D-glucosamine(2-) => h + UDP + 6-(N-acetyl-alpha-D-glucosaminyl)-1-phosphatidyl-1D-myo-inositol(1-)
- VMH PIACGT: 1-phosphatidyl-1D-myo-inositol(1-) + UDP-N-acetyl-alpha-D-glucosamine(2-) => h + UDP + 6-(N-acetyl-alpha-D-glucosaminyl)-1-phosphatidyl-1D-myo-inositol(1-)
